Reaction: H2O + Tyramine + Oxidized azurin <-> NH3 + 4-Hydroxyphenylacetaldehyde + Reduced azurin (SABIO-RK)
MetaNetX Reaction: MNXR131270

Alcaligenes faecalis: aralkylamine dehydrogenase (EC 1.4.9.2).
  - H2O + Oxidized azurin + Tyramine => 4-Hydroxyphenylacetaldehyde + NH3 + Reduced azurin; rate law Michaelis-Menten; pH 7.5, 30 °C; Km(Oxidized azurin) 4.4e-05 ± 3e-06 M, concentration(unknown compound) 3e-09 M, concentration(Tyramine) 0.0001 M, concentration(Oxidized azurin) 1e-05 to 0.00025 M, kcat 91 ± 2 s^-1
Alcaligenes faecalis: aralkylamine dehydrogenase (EC 1.4.9.2), aauB (P84888), aauA (P84887), aauA (P84887). Source: Electron transfer reactions between aromatic amine dehydrogenase and azurin (PMID 7547967).
  - Tyramine + Oxidized azurin + H2O => Reduced azurin + NH3 + 4-Hydroxyphenylacetaldehyde; rate law Michaelis-Menten; pH 7.5, 30 °C; concentration(Oxidized azurin) 1e-05 to 0.00025 M, Km(Oxidized azurin) 0.000137 ± 1.8e-05 M, concentration(unknown compound) 7.3e-09 M, kcat 64 ± 4 s^-1, concentration(Tyramine) 0.0001 M